GLDC (Homo sapiens): relations recorded in KEGG
The pairs below are inferred automatically from reactions and complexes. Any citations are for those, not for the pair itself.

GLDC catalyses a step that follows the step catalysed by ADA; AGXT; AOC1; AOC2; AOC3; ASPG; BCAT2; CDA; DAO; DDO; FTCD; GMPR; GMPR2; GMPS; GNPDA2; HMBS; IL4I1; KYAT3; MAOA; MAOB; MTHFD2L; MTHFR; NADSYN1; NIT2; NOS3.
GLDC catalyses a step that follows the step catalysed by SCLY; SHMT1; TAT; UPB1.
GLDC catalyses a step that precedes the step catalysed by AGXT; ALAS1 [PMID 2263504, 15355973]; ALAS2 [PMID 2263504, 15355973]; ANPEP; ATIC; BAAT; BHMT; DAO; DHFR; FPGS; FTCD; GARS1; GART; GATM; GCAT [PMID 2263504, 10712613, 15355973]; GNMT; GSS; LAP3; MTHFD1 [PMID 8218174, 12937168, 15355973]; MTHFD1L [PMID 8218174, 12937168, 15355973]; MTR; PIPOX; SARDH; SHMT1.